Pathway: GMP biosynthesis
Organism: Lactobacillus delbrueckii subsp. bulgaricus (strain ATCC 11842 / DSM 20081 / BCRC 10696 / JCM 1002 / NBRC 13953 / NCIMB 11778 / NCTC 12712 / WDCM 00102 / Lb 14)

Class: Purine metabolism

Sub-pathway: GMP from XMP (L-Gln route)
Step 1 of 1: GMP synthase [glutamine-hydrolyzing], gene guaA (Ldb0298), UniProt Q1GBU7, EC 6.3.5.2
  XMP + L-glutamine + ATP + H2O = GMP + L-glutamate + AMP + diphosphate + 2 H(+) [RHEA:11680]
  Evidence for the pathway: by sequence model
